ent-isokaurene,[reduced NADPH---hemoprotein reductase]:oxygen oxidoreductase (ent-isokaurene-2beta,3beta-diol forming)
KEGG reaction R12058

Equation:
ent-Isokaurene + 2 Oxygen + 2 [Reduced NADPH---hemoprotein reductase] <=> ent-2alpha,3alpha-Dihydroxyisokaurene + 2 [Oxidized NADPH---hemoprotein reductase] + 2 H2O

Compounds:
* H2O (C00001, H2O)
* Oxygen (C00007, O2)
* [Reduced NADPH---hemoprotein reductase] (C03024)
* [Oxidized NADPH---hemoprotein reductase] (C03161)
* ent-Isokaurene (C20145, C20H32)
* ent-2alpha,3alpha-Dihydroxyisokaurene (C21831, C20H32O2)

Enzymes:
* ent-isokaurene C2/C3-hydroxylase (EC 1.14.14.76)

Comment:
* two-step reaction (see R09861+R11978)
